GUA1 (SGD:S000004830)
GO-CAM causal activity model. Organism: Saccharomyces cerevisiae S288C.

Annotated activities:
- GUA1 has GMP synthase (glutamine-hydrolyzing) activity [mutant phenotype: PMID 8112582]
- GUA1 acts in GMP biosynthetic process [mutant phenotype: PMID 20980241]